microRNA: mmu-miR-3473d
Species: Mus musculus
Database: miRTarBase
Content: experimentally tested microRNA to target interactions; genes are those of the organism named

Weak evidence from HITS-CLIP, PMID 21258322 (75):
Arl16, Gm10778, Myo1c, Lcmt2, Rmi2, T2, Banp, Spc24, Commd7, Comt, Dennd5b, Nip7, Cenpf, Tmem69, Tyk2, Dcaf4, Ccdc25, Ssr1, Loxl2, Brip1, Synrg, Wdr89, Clca3a2, Cx3cr1, Rbm34,
H2-T23, Ccr9, Scd3, Pla2g4b, Mbp, Cpne9, Slc22a15, Mfsd2b, Slc7a14, Ppil4, Slc23a1, Sap18, Ogdh, Polr2l, Churc1, Tapbpl, Zfp605, Zfp607a, Rab33b, Gon7, Spaca7b, Nup133, Aipl1, Zfp935, Cyp2e1,
Ppm1k, Irak1, Slfn5, Atrn, Rin1, Pola2, Tspan15, Zfp202, Tbc1d24, Asxl2, Mpv17l, Cflar, Pbld1, Ankfy1, Dph5, Nol3, Rbbp4, Ypel2, Cxcr2, Exosc2, Washc4, Mfsd11, Fam177a, Naip5, Zyg11b

Weak evidence from HITS-CLIP, PMID 23142080 (9):
- Med22 (mediator complex subunit 22)
- Srp72 (signal recognition particle 72)
- Sh3rf3 (SH3 domain containing ring finger 3)
- Prps2 (phosphoribosyl pyrophosphate synthetase 2)
- Ubp1 (upstream binding protein 1)
- Myh10 (myosin, heavy polypeptide 10, non-muscle)
- Ywhag (tyrosine 3-monooxygenase/tryptophan 5-monooxygenase activation protein, gamma polypeptide)
- Pcsk6 (proprotein convertase subtilisin/kexin type 6)
- Anks1b (ankyrin repeat and sterile alpha motif domain containing 1B)

Weak evidence from HITS-CLIP, PMID 23597149 (1):
- Ddx3x (DEAD box helicase 3, X-linked)

Weak evidence from HITS-CLIP, PMID 25083871 (6):
Bach2, Il15ra, Magt1, Ppp2r2c, Rpl7l1, Tspoap1
